XPA (Homo sapiens): relations recorded in Comparative Toxicogenomics Database
Gene-to-gene relations here were derived automatically, often by joining two papers through a shared chemical. They need not mean that one gene acts on the other.

XPA changes the state of H2AX [PMID 21875941].
XPA controls consumption of Lasiocarpine [PMID 21875941]; aflatoxin B1 [PMID 21875941].
XPA controls expression of AKT1 [PMID 18585952]; BAG1 [PMID 18585952]; BAG3 [PMID 18585952]; BIRC2 [PMID 18585952]; BIRC5 [PMID 18585952]; BNIP3L [PMID 18585952]; GADD45A [PMID 18585952]; LTBR [PMID 18585952]; MCL1 [PMID 18585952]; TNFRSF10B [PMID 18585952]; TNFRSF12A [PMID 18585952]; TNFRSF1A [PMID 18585952].
XPA has its expression controlled by INS [PMID 28628672].
XPA has its state changed by ABCG2 [PMID 10783332, 17512921, 37660740]; CA1 [PMID 10783332, 15265038, 17512921, 23720494, 28552776]; EGF [PMID 1502195, 10783332, 15265038, 17512921, 28552776]; ESR1 [PMID 10783332, 17512921, 31689473]; GCLC [PMID 10783332, 17512921]; HSPA1B [PMID 10783332, 15265038, 16513158, 17512921, 28552776]; IFNA1 [PMID 10783332, 15265038, 16005709, 17512921, 28552776]; IFNA13 [PMID 10783332, 15265038, 16005709, 17512921, 28552776]; IFNG [PMID 10783332, 15265038, 17512921, 19306086, 28552776]; IL1A [PMID 1502195, 9278552, 10783332, 15265038, 17512921, 28552776]; IL1B [PMID 1502195, 10783332, 15265038, 17512921, 28552776]; IL6 [PMID 10783332, 15265038, 16513158, 17512921, 20471814, 21333594 and 1 more]; LEP [PMID 10783332, 10965932, 15265038, 17512921, 28552776]; MCOLN1 [PMID 10783332, 15265038, 17512921, 20864526, 28552776]; MIR182 [PMID 10783332, 15265038, 17512921, 22045813, 28552776]; MIR183 [PMID 10783332, 15265038, 17512921, 22045813, 28552776]; MIR96 [PMID 10783332, 15265038, 17512921, 22045813, 28552776]; MT1A [PMID 10783332, 17512921, 22995156]; MT2A [PMID 10783332, 17512921, 20303360, 21328412]; NBDY [PMID 10783332, 15265038, 17512921, 23720494, 28552776]; NGB [PMID 10783332, 15265038, 17512921, 19154338, 28552776]; PPCDC [PMID 10783332, 15265038, 17512921, 23720494, 28552776]; PSEN1 [PMID 10783332, 15265038, 17512921, 21239495, 28552776]; SLC11A2 [PMID 10783332, 12388109, 15265038, 17512921, 19306086, 22562489 and 2 more]; SLC30A1 [PMID 10783332, 15265038, 17512921, 18615482, 28552776].
XPA has its state changed by SLC30A2 [PMID 10783332, 15265038, 17065149, 17126599, 17349999, 17512921 and 3 more]; SLC30A3 [PMID 10783332, 15265038, 17349999, 17512921, 28552776]; SLC30A5 [PMID 10783332, 15265038, 17234632, 17512921, 28552776]; SLC30A8 [PMID 10783332, 15265038, 16984975, 17512921, 28552776]; SLC39A1 [PMID 10783332, 11301334, 12888280, 14525987, 15265038, 15322118 and 4 more]; SLC39A14 [PMID 10783332, 17512921, 28904291]; SLC39A4 [PMID 10783332, 12801924, 14709598, 15265038, 15322118, 17126599 and 3 more]; SLC39A6 [PMID 10783332, 12839489, 15265038, 17126599, 17512921, 18272141 and 1 more]; SLC39A8 [PMID 10783332, 15265038, 17512921, 18390834, 22345571, 26102734 and 2 more]; SLC3A1 [PMID 15265038, 18845132]; SLC47A1 [PMID 10783332, 17512921, 27871888]; SLC47A2 [PMID 10783332, 17512921, 27871888]; TNF [PMID 7532385, 10783332, 15265038, 16513158, 17512921, 19306086 and 2 more]; TRPM7 [PMID 10783332, 15265038, 17512921, 28552776, 30770447, 32080757]; TRPV5 [PMID 10783332, 15265038, 17512921, 23968883, 28552776]; TRPV6 [PMID 10783332, 15265038, 17512921, 21146870, 23968883, 28552776]; TUBA4A [PMID 15265038, 28478440].
XPA is affected by (+)-taxifolin [PMID 17541156]; (-)-quinic acid [PMID 21751221]; 2,3,7,8-tetrachlorodibenzodioxine [PMID 21570461, 22574217]; 3,3',4,4',5-pentachlorobiphenyl [PMID 19553035]; 3-isobutyl-1-methyl-7H-xanthine [PMID 28628672]; 4,4'-sulfonyldiphenol [PMID 28628672]; Arsenic [PMID 32031413]; Copper [PMID 20971185]; Gold [PMID 28433809]; Lactic Acid [PMID 30851411]; N(alpha)-methyl-L-tryptophan [PMID 31054353]; Resveratrol [PMID 23557933]; Y-27632 [PMID 20878077]; Zinc deficiency [PMID 17512921, 28552776]; acrylamide [PMID 32763439]; all-trans-retinoic acid [PMID 33167477]; antimony trichloride [PMID 20509621]; atrazine [PMID 22378314]; benzene [PMID 18724895]; benzo[a]pyrene [PMID 19553035, 19748547, 26238291, 30020114]; bis(2-chloroethyl) sulfide [PMID 33491125]; bisphenol A [PMID 28628672]; cadmium atom; cadmium dichloride [PMID 17512921]; carbamazepine [PMID 25979313].
XPA is affected by cisplatin [PMID 21696631]; copper(II) sulfate [PMID 19549813]; cyclosporin A [PMID 25562108]; dexamethasone [PMID 28628672]; diethylstilbestrol [PMID 36621641]; ebselen [PMID 15265038]; folic acid [PMID 30020114]; hydrogen peroxide [PMID 21751221]; indometacin [PMID 28628672]; irinotecan [PMID 11593056]; methyl methanesulfonate [PMID 23649840]; methylmercury chloride [PMID 23103053, 28001369]; poly(ethylene imine) [PMID 28433809]; selenocystine [PMID 15265038]; selenomethionine [PMID 15265038]; selenomethylselenocysteine [PMID 15265038]; sodium arsenite [PMID 28237621, 28552776, 29319823]; testosterone [PMID 33359661]; trichostatin A [PMID 32031413]; valproic acid [PMID 29154799]; zidovudine [PMID 21192964, 23675285].